MNXR162647: Metabolism (Formation/Degradation) of SerArgTrp

Reaction: L-serine (MNXM737787) + L-arginine (MNXM739527) + L-tryptophan (MNXM741553) = Seryl-Arginyl-Tryptophan (MNXM744878) + 2 H2O (WATER)
Mass and charge balanced.
Compounds:
- L-serine (MNXM737787; chebi:33384), C3H7NO3, charge 0, SMILES [NH3+][C@@H](CO)C(=O)[O-]
- L-arginine (MNXM739527; chebi:32682), C6H15N4O2, charge 1, SMILES NC(=[NH2+])NCCC[C@H]([NH3+])C(=O)[O-]
- L-tryptophan (MNXM741553; chebi:57912), C11H12N2O2, charge 0, SMILES [NH3+][C@@H](CC1=CNC2=C1C=CC=C2)C(=O)[O-]
- Seryl-Arginyl-Tryptophan (MNXM744878; biggM:serargtrp), C20H30N7O5, charge 1, SMILES NC(=[NH2+])NCCC[C@H](NC(=O)[C@H](N)CO)C(=O)N[C@H](CC1=CNC2=C1C=CC=C2)C(=O)O
- H2O (WATER; mnx:WATER), H2O, charge 0, SMILES [H]O[H]

The same reaction in each source database:
- BiGG SERARGTRPr (Metabolism (Formation/Degradation) of SerArgTrp): L-Arginine + L-Serine + L-Tryptophan = 2 H2O H2O + Seryl-Arginyl-Tryptophan
